N-carbamoyl-L-amino acid amidohydrolase
KEGG reaction R05782

## Equation
N-Carbamoyl-L-amino acid + H2O <=> L-Amino acid + Ammonia + CO2

## Compounds
- H2O (C00001, H2O)
- CO2 (C00011, CO2)
- Ammonia (C00014, NH3)
- L-Amino acid (C00151, C2H4NO2R)
- N-Carbamoyl-L-amino acid (C11529, C3H5N2O3R)

## Substrate-product pairs
- L-Amino acid / N-Carbamoyl-L-amino acid (RC00064)

## Enzymes
- N-carbamoyl-L-amino-acid hydrolase (EC 3.5.1.87)

## Cross-references
- RHEA: 17584
